Pathway figure: Schematic illustration depicting the putative pathways associated with the therapeutic effect of QCN on the BPA-induced neuropathic pain in rats
Paper: Quercetin Ameliorates Neuropathic Pain after Brachial Plexus Avulsion via Suppressing Oxidative Damage through Inhibition of PKC/MAPK/NOX Pathway. Yanfeng Huang, et al. Curr Neuropharmacol. 2023 Sep 1;21(11):NA. PMC10556381, F12
Automatic matches of the figure's words to Homo sapiens gene names (unchecked): ATP8A2, PRRT2, PRKCA, PRKCB, PRKCD, PRKCE, PRKCG, PRKCH, PRKCI, PRKCQ, PRKCZ, PRKD3, MAPK3, MAPK1, MAPK8, MAPK9, MAPK10, JUN, CYBB, CYBA, NCF2, NCF1

Caption: Schematic illustration depicting the putative pathways associated with the therapeutic effect of QCN on the BPA-induced neuropathic pain in rats. QCN significantly attenuate pain hypersensitivity following the C7 spinal root avulsion in rats. The neuroprotective effects of QCN are attributed to the inhibition of neuroinflammatory response and oxidative stress, at least partially via suppression of P2X receptors and inhibition of the activation of PKC/MAPK/NOX pathway.
